MNXR157513: Aldose 1 epimerase

Reaction: Alpha D galactose (MNXM1092490) = D-Galactose (MNXM1364488)
Mass and charge balanced.

The same reaction in each source database:
- BiGG GALM (Aldose 1 epimerase): Alpha D galactose = D-Galactose
